Protein: cdk9
Organism: Schizosaccharomyces pombe
Source: Gene Ontology annotations (PomBase)
Regulator gene: SPBC32H8.10, P-TEFb-associated cyclin-dependent protein kinase Cdk9

Targets (5):
- rpb1 (SPBC28F2.12), DNA-directed RNA polymerase II subunit Rpb1: target of protein serine/threonine kinase activity, experiment, PMID 22508988; target of cyclin-dependent protein serine/threonine kinase activity, direct assay, PMID 12475973; target of cyclin-dependent protein serine/threonine kinase activity, direct assay, PMID 12904290; target of cyclin-dependent protein serine/threonine kinase activity, direct assay, PMID 16428435; target of RNA polymerase II CTD heptapeptide repeat S2 kinase activity, experiment, during or as part of positive regulation of transcription elongation by RNA polymerase II, PMID 19328067
- spt5 (SPAC23C4.19), DSIF transcription elongation factor complex subunit Spt5: target of cyclin-dependent protein serine/threonine kinase activity, direct assay, PMID 12475973; target of cyclin-dependent protein serine/threonine kinase activity, direct assay, PMID 12904290; target of cyclin-dependent protein serine/threonine kinase activity, direct assay, PMID 16428435; target of cyclin-dependent protein serine/threonine kinase activity, direct assay, during or as part of positive regulation of transcription elongation by RNA polymerase II, PMID 19328067
- pch1 (SPBC32F12.06), P-TEFB-associated cyclin T Pch1: target of cyclin-dependent protein serine/threonine kinase activity, direct assay, PMID 12904290
- cdk9 (SPBC32H8.10), P-TEFb-associated cyclin-dependent protein kinase Cdk9: target of cyclin-dependent protein serine/threonine kinase activity, direct assay, PMID 12904290
- dis2 (SPBC776.02c), type 1 serine/threonine-protein phosphatase catalytic subunit Dis2: target of cyclin-dependent protein serine/threonine kinase activity, direct assay, during or as part of positive regulation of transcription elongation by RNA polymerase II, PMID 29899453
